GTPBP3
Organism: Homo sapiens

Complexes listed under this subunit:
1. Mto1p/Mss1p complex: GTPBP3, MTO1 [Compleat; PMID 9774408]